Relations of Homo sapiens SPRR2A in Comparative Toxicogenomics Database, through Pathway Commons

SPRR2A is affected by 2,3,7,8-tetrachlorodibenzodioxine [PMID 21835898, 23152189, 37788135]; 5-aza-2'-deoxycytidine [PMID 15251184, 16367923]; Arsenic [PMID 32525701]; Arsenic Trioxide [PMID 18922899]; Lactic Acid [PMID 30851411]; aflatoxin B1 [PMID 27153756]; benzo[a]pyrene [PMID 27901495]; beta-naphthoflavone [PMID 32151702]; bis(2-chloroethyl) sulfide [PMID 25102026]; butanal [PMID 26079696]; phorbol 13-acetate 12-myristate [PMID 18922899]; sodium arsenate [PMID 12727804]; zoledronic acid [PMID 24714768].